Reaction: 2-oxoglutaramate + L-alanine = pyruvate + L-glutamine
Mass and charge balanced.
Compounds:
- 2-oxoglutaramate (MNXM1091725; chebi:16769), C5H6NO4, charge -1, SMILES NC(=O)CCC(=O)C(=O)[O-]
- L-alanine (MNXM1105732; chebi:57972), C3H7NO2, charge 0, SMILES C[C@H]([NH3+])C(=O)[O-]
- pyruvate (MNXM23; chebi:15361), C3H3O3, charge -1, SMILES CC(=O)C(=O)[O-]
- L-glutamine (MNXM37; chebi:58359), C5H10N2O3, charge 0, SMILES NC(=O)CC[C@H]([NH3+])C(=O)[O-]

The same reaction in each source database:
- BiGG: L-Alanine + 2-Oxoglutaramate = L-Glutamine + Pyruvate
- BiGG: L-Alanine + 2-Oxoglutaramate = Pyruvate + L-Glutamine
- BiGG: L-Alanine + 2-oxoglutaramate = L-Glutamine + Pyruvate
- BiGG: L-Alanine + 2-oxoglutaramate = Pyruvate + L-Glutamine
- KEGG: L-Glutamine + Pyruvate <=> 2-Oxoglutaramate + L-Alanine
- MetaCyc: L-glutamine + pyruvate <=> 2-oxoglutaramate + L-alanine
- Rhea: L-glutamine + pyruvate = 2-oxoglutaramate + L-alanine
- SABIO-RK: Pyruvate + L-Glutamine = L-Alanine + 2-Oxoglutaramate
- ModelSEED: Pyruvate + L-Glutamine = L-Alanine + 2-Oxoglutaramate
- VMH: Pyruvate + L-glutamine => L-alanine + 2-oxoglutaramate

Names: Glutamine-oxo-acid transaminase; L-Glutamine:pyruvate aminotransferase Glutamate metabolism; L-glutamine:pyruvate aminotransferase; L-Glutamine:pyruvate aminotransferase; L-glutamine transaminase L; R00576; glutaminase II; glutamine-oxo-acid transaminase; glutamine-pyruvate transaminase; glutamine--pyruvate transaminase
EC numbers: 2.6.1.15 (glutamine--pyruvate transaminase)
Source identifiers: BiGG GOATA_h, BiGG GOATA_m, BiGG r0156, BiGG r0157, KEGG R00576, MetaCyc GLUTAMINE--PYRUVATE-AMINOTRANSFERASE-RXN, Rhea 10400, SABIO-RK 977, ModelSEED rxn00415, VMH r0156, VMH r0157
MetaNetX MNXR105309
